SLC7A9: pathway-derived functional interactions
Reactome functional interaction network. Organism: Homo sapiens.

SLC7A9 is functionally linked, without direction, to [same complex, shared input] BSG.
SLC7A9 is functionally linked, without direction, to [same complex] SLC3A1, SLC3A2.